APP-TIMM23 complex, mitochondrial
Homo sapiens, CORUM

Mitochondrial accumulation of APP is associated with decreased cytochrome c oxidase activity and increased levels of H2O2 in mitochondria. Reduced mitochondrial cytochrome c oxidase activity and increased oxidative stress have been associated with the pathogenesis of AD. In Alzheimer disease brains, mitochondrially associated APP formed stable approximately 480 kDa complexes with the translocase of the outer mitochondrial membrane 40 (TOM40) import channel and a super complex of approximately 620 kDa with both mitochondrial TOM40 and the translocase of the inner mitochondrial membrane 23 (TIM23) import channel TIM23 in an "N(in mitochondria)-C(out cytoplasm)" orientation (PMID: 16943564).

Synonyms: APP-TIM23 complex
Functions: amyloid-beta binding; mitochondrion; mitochondrial inner membrane; protein targeting; intracellular protein transport; protein transport
Disease: APP is involved in Alzheimer's disease.
Drugs: Aducanumab reduced brain amyloid-beta plaques in a time- and dose-dependent manner and a slowed decline in cognition in the high-dose treated group. It has been the first drug targeting the AD pathologic hallmark and has effectively reduced the clinical progression of the disease, however, was only effective in the mild or early stages of AD (PMID: 36775284). Lecanemab (Leqembi) did not slow cognitive decline in APOE4 carriers; rather, it enhanced the decline in study participants with 2 APOE4 genes (PMID: 37676096).
Cell line: brain
Purification: coimmunoprecipitation; far western blotting
Reference: PMID 16943564

Subunits (2):
- APP (amyloid beta precursor protein): Amyloid-beta precursor protein
- TIMM23 (translocase of inner mitochondrial membrane 23): Mitochondrial import inner membrane translocase subunit Tim23
